1-octadecanoyl-2-(5Z,8Z,11Z,14Z)-eicosatetraenoyl-sn-glycero-3-phospho-1D-myo-inositol 4,5-bisphosphate (cpd40816) in ModelSEED biochemistry

formula C47H80O19P3, charge -5; SMILES CCCCC/C=C\C/C=C\C/C=C\C/C=C\CCCC(=O)O[C@H](COC(=O)CCCCCCCCCCCCCCCCC)COP(=O)([O-])O[C@@H]1[C@H](O)[C@H](O)[C@@H](OP(=O)([O-])[O-])[C@H](OP(=O)([O-])[O-])[C@H]1O; InChIKey CNWINRVXAYPOMW-FCNJXWMTSA-I

Synonyms: (2R)-2-[(5Z,8Z,11Z,14Z)-icosa-5,8,11,14-tetraenoyloxy]-3-(stearoyloxy)propyl (1R,2R,3S,4R,5R,6S)-2,3,6-trihydroxy-4,5-bis(phosphonatooxy)cyclohexyl phosphate; 1-octadecanoyl-2-(5Z,8Z,11Z,14Z)-icosatetraenoyl-sn-glycero-3-phospho-1D-myo-inositol 4,5-biphosphate(5-); 1-stearoyl-2-arachidonoyl-sn-glycero-3-phospho-1D-myo-inositol 4,5-biphosphate; 1-stearoyl-2-arachidonoyl-sn-phosphatidylinositol 4,5-biphosphate(5-); 18:0/20:4(omega-6) PtdIns 4,5-P2(5-)

MetaCyc CPD-22229; ChEBI 77137

Formed in:
- ATP + 1-octadecanoyl-2-(5Z,8Z,11Z,14Z)-eicosatetraenoyl-sn-glycero-3-phospho-1D-myo-inositol 4-phosphate <=> ADP + H+ + 1-octadecanoyl-2-(5Z,8Z,11Z,14Z)-eicosatetraenoyl-sn-glycero-3-phospho-1D-myo-inositol 4,5-bisphosphate (rxn51157)
Consumed in:
- ATP + 1-octadecanoyl-2-(5Z,8Z,11Z,14Z)-eicosatetraenoyl-sn-glycero-3-phospho-1D-myo-inositol 4,5-bisphosphate <=> ADP + H+ + 1-octadecanoyl-2-(5Z,8Z,11Z,14Z-eicosatetraenoyl)-sn-glycero-3-phospho-(1D-myo-inositol 3,4,5-triphosphate) (rxn51722)
- H2O + 1-octadecanoyl-2-(5Z,8Z,11Z,14Z)-eicosatetraenoyl-sn-glycero-3-phospho-1D-myo-inositol 4,5-bisphosphate => H+ + Ins(1,4,5)P3 + 1-octadecanoyl-2-(5Z,8Z,11Z,14Z-eicosatetraenoyl)-sn-glycerol (rxn57207)
- H2O + 1-octadecanoyl-2-(5Z,8Z,11Z,14Z)-eicosatetraenoyl-sn-glycero-3-phospho-1D-myo-inositol 4,5-bisphosphate => H+ + ocdca + 2-arachidonoyl-sn-glycero-3-phospho-D-myo-inositol 4,5-bisphosphate (rxn59119)